PDK2: pathway-derived functional interactions
Reactome functional interaction network. Organism: Homo sapiens.

PDK2 acts on [activation, shared input] CDK4.
PDK2 acts on [activation] MAPK3, PRKCA, PRKCB, RPS6KB1.
PDK2 inhibits (-) [inhibition, same complex] PDK1.
PDK2 inhibits (-) [inhibition] PDK3, PDK4.
PDK2 is acted on by [expression control] USF1.
PDK2 is functionally linked, without direction, to [catalysis, inhibition] DLAT, DLD, PDHA1, PDHA2, PDHB, PDHX.